Reaction: sulfate [side 1] = sulfate [side 2]
Mass and charge balanced. Transport between compartments.
Compounds:
- sulfate (MNXM58; chebi:16189), O4S, charge -2, SMILES O=S(=O)([O-])[O-]

The same reaction in each source database:
- BiGG: Sulfate [model boundary] = Sulfate [extracellular]
- BiGG: Sulfate [cytosol] = Sulfate [endoplasmic reticulum]
- BiGG: Sulfate [periplasm] = Sulfate [extracellular]
- BiGG: Sulfate [cytosol] = Sulfate [extracellular]
- BiGG: Sulfate [cytosol] = Sulfate [lysosome]
- BiGG: Sulfate [nucleus] = Sulfate [cytosol]
- Rhea: sulfate(in) = sulfate(out)
- SABIO-RK: Sulfate [inside] <=> Sulfate [outside]
- ModelSEED: Sulfate [outside] = Sulfate [inside]
- ModelSEED: Sulfate [inside] = Sulfate [outside]
- VMH: sulfate [endoplasmic reticulum] => sulfate [cytosol]
- VMH: sulfate [extracellular] => sulfate [periplasm]
- VMH: sulfate [lysosome] => sulfate [cytosol]

Names: Sulfate exchange; HMR 9626; Sulfate transport via diffusion (extracellular to periplasm); Sulfate irreversible uniport; Sulfate transport (lysosome); Sulfate transport, nucleus; TRANS-RXNBWI-115353.ce; EX_so4_e; R_TCV1; Sulfate permease 1; sulfate irreversible uniport; sulfate permease; sulfate transport; sulfate transport via diffusion; sulfate transporter; sulfate transport via diffusion (extracellular to periplasm); SO4tex; R_TCP13; TRANS-RXNBWI-115401.cm.maizeexp.SULFATE_SULFATE; TR_met1133_c_x; sulfate transport, nucleus; R_SO4tn

Source identifiers: BiGG EX_so4_e, BiGG HMR_9626, BiGG SO4tex, BiGG SO4ti, BiGG SO4tl, BiGG SO4tn, Rhea 34983, SABIO-RK 15893, ModelSEED rxn05238, ModelSEED rxn09261, ModelSEED rxn31171, ModelSEED rxn31183, ModelSEED rxn32972, ModelSEED rxn32975, ModelSEED rxn34545, VMH HMR_9626, VMH SO4tex, VMH SO4tl
MetaNetX MNXR104469
